Reaction: trans,trans-Farnesyl diphosphate <-> Diphosphate + (-)-5-Epieremophilene (SABIO-RK)

Salvia miltiorrhiza: (-)-5-epieremophilene synthase (EC 4.2.3.199), STPS2 (A0A1W6GW06). Source: Identification of a Novel (-)-5-Epieremophilene Synthase from Salvia miltiorrhiza via Transcriptome Mining (PMID 28487717).
  trans,trans-Farnesyl diphosphate => Diphosphate + (-)-5-Epieremophilene; cofactor Mg2+; rate law Michaelis-Menten; recombinant; 30 °C; Km(trans,trans-Farnesyl diphosphate) 2.42e-05 ± 8.4e-07 M, concentration(unknown compound) 0.01 mg/ml, concentration(Mg2+) 0.005 M, concentration(trans,trans-Farnesyl diphosphate) 2.3e-06 to 0.0001846 M, kcat/Km(trans,trans-Farnesyl diphosphate) 8.56e+04 ± 3.82e+04 M^-1 s^-1, kcat 2.07 ± 0.13 s^-1
Salvia miltiorrhiza: (-)-5-epieremophilene synthase (EC 4.2.3.199), STPS3 (A0A1W6GW18). Source: Identification of a Novel (-)-5-Epieremophilene Synthase from Salvia miltiorrhiza via Transcriptome Mining (PMID 28487717).
  trans,trans-Farnesyl diphosphate => Diphosphate + (-)-5-Epieremophilene; cofactor Mg2+; rate law Michaelis-Menten; recombinant; 30 °C; Km(trans,trans-Farnesyl diphosphate) 1.044e-05 ± 1.07e-06 M, kcat/Km(trans,trans-Farnesyl diphosphate) 1.48e+05 ± 1.32e+04 M^-1 s^-1, concentration(trans,trans-Farnesyl diphosphate) 2.3e-06 to 0.0001846 M, concentration(unknown compound) 0.01 mg/ml, concentration(Mg2+) 0.005 M, kcat 1.53 ± 0.02 s^-1
Salvia miltiorrhiza: (-)-5-epieremophilene synthase (EC 4.2.3.199), STPS1 (A0A1W6GW32). Source: Identification of a Novel (-)-5-Epieremophilene Synthase from Salvia miltiorrhiza via Transcriptome Mining (PMID 28487717).
  trans,trans-Farnesyl diphosphate => Diphosphate + (-)-5-Epieremophilene; cofactor Mg2+; rate law Michaelis-Menten; recombinant; 30 °C; concentration(Mg2+) 0.005 M, Km(trans,trans-Farnesyl diphosphate) 2.535e-05 ± 1.88e-06 M, concentration(trans,trans-Farnesyl diphosphate) 2.3e-06 to 0.0001846 M, kcat/Km(trans,trans-Farnesyl diphosphate) 8.27e+04 ± 4.06e+04 M^-1 s^-1, concentration(unknown compound) 0.01 mg/ml, kcat 2.09 ± 0.05 s^-1